Leu_leader regulon
Shewanella amazonensis SB2B, RegPrecise 3

Biological process: Branched-chain amino acid biosynthesis
Regulator family: RF00512
Regulog: Leu_leader - Shewanellaceae
Regulator type: RNA regulatory element
Size: 4 genes in 1 operons
Method: comparative genomics reconstruction; positions are relative to the first gene's start codon

Regulated operons:
Operon leuA-leuB-leuC-leuD
  Element: GCTAGCCAAGCAAAG... at -110 (score 20)
  leuA (Sama_0335): 2-isopropylmalate synthase (EC 2.3.3.13)
  leuB (Sama_0336): 3-isopropylmalate dehydrogenase (EC 1.1.1.85)
  leuC (Sama_0337): 3-isopropylmalate dehydratase large subunit (EC 4.2.1.33)
  leuD (Sama_0338): 3-isopropylmalate dehydratase small subunit (EC 4.2.1.33)
